S-methylcysteine
Homo sapiens, Comparative Toxicogenomics Database, MeSH C008425

Interactions in context:
- S-methylcysteine promotes the reaction [MSRA protein results in decreased susceptibility to chloramine-T] (PMID 19085252)
